Tcf20 (MGI:MGI:108399)
GO-CAM causal activity model. Organism: Mus musculus.

Annotated activities:
- Tcf20 has minor groove of adenine-thymine-rich DNA binding [PMID 10995766]
- Tcf20 acts causally upstream of or within positive regulation of transcription by RNA polymerase II [PMID 10849425, PMID 7760812]
- Tcf20 has protein binding; input Rnf4 [PMID 10849425]
- Tcf20 has transcription cis-regulatory region binding [PMID 7760812]
- Tcf20 has transcription coactivator activity [PMID 7760812]
Other statements:
- Tcf20 (located in nucleus) [PMID 10849425]
- Tcf20 (located in nucleus) [PMID 7760812]